TFPI (Homo sapiens): relations recorded in Comparative Toxicogenomics Database
Pathway Commons computed the links between genes from records about chemicals. Many just mean that two genes share a chemical or a treatment in the cited papers.

TFPI has its expression controlled by EGF [PMID 24758408]; NOG [PMID 27188386].
TFPI is affected by (-)-demecolcine [PMID 23649840]; 17alpha-ethynylestradiol [PMID 17029634]; 17beta-estradiol [PMID 17029634, 19619570, 20660070, 21185374, 22574217, 24758408 and 4 more]; 17beta-hydroxy-5alpha-androstan-3-one [PMID 29581250]; 2,3,7,8-tetrachlorodibenzodioxine [PMID 19619570, 20106945, 21632981, 26238291, 33387578]; 2-palmitoylglycerol [PMID 37199045]; 4,4'-sulfonyldiphenol [PMID 28591870]; Arsenic [PMID 32525701]; Copper [PMID 20971185]; Enterolactone [PMID 19167446]; Glucose [PMID 31655124]; Lasiocarpine [PMID 30465738]; Vincristine [PMID 23649840]; acrolein [PMID 32699268]; aflatoxin B1 [PMID 27153756]; aldehyde [PMID 25014914]; all-trans-retinoic acid [PMID 21934132]; alpha-pinene [PMID 32699268]; amphetamine [PMID 20118172]; atazanavir sulfate [PMID 33819548]; belinostat [PMID 26272509, 27188386]; benzene [PMID 15929907]; benzo[a]pyrene [PMID 19770486, 22316170, 27901495]; benzo[a]pyrene diol epoxide I [PMID 20018196]; beta-naphthoflavone [PMID 32858204].
TFPI is affected by bisphenol A [PMID 28711546, 30816183, 30903817, 30951980, 32528016, 33221593]; busulfan [PMID 22286157]; butan-1-ol [PMID 29432896]; butanal [PMID 26079696]; chenodeoxycholic acid [PMID 33819548]; chromium(6+) [PMID 28596144]; cisplatin [PMID 27392435]; clomiphene [PMID 26865669]; copper(II) sulfate [PMID 19549813]; coumestrol [PMID 19167446]; crocidolite asbestos [PMID 18687144]; cyclosporin A [PMID 20106945, 25562108, 33819548]; cytarabine [PMID 21198554]; deoxycholic acid [PMID 33819548]; dexamethasone [PMID 25047013]; dicrotophos [PMID 28302478]; diethylstilbestrol [PMID 26865669]; dimethyl sulfoxide [PMID 24834073]; dorsomorphin [PMID 27188386]; doxorubicin [PMID 29803840]; estrone [PMID 26865669]; ethanol [PMID 28986285, 29432896]; fluvastatin [PMID 16142594]; formaldehyde [PMID 23649840]; fulvestrant [PMID 17029634, 26865669].
TFPI is affected by geldanamycin [PMID 26705709]; genistein [PMID 18847459, 26865669]; glycochenodeoxycholic acid [PMID 33819548]; glycocholic acid [PMID 33819548]; glycodeoxycholic acid [PMID 33819548]; graphene oxide [PMID 33219560, 33219565]; hexestrol [PMID 26865669]; irinotecan [PMID 18927307]; isobutanol [PMID 29432896]; lead(0) [PMID 28903495]; medroxyprogesterone acetate [PMID 20843944]; mercury dibromide [PMID 26272509, 27188386]; mestranol [PMID 26865669]; methylarsonous acid [PMID 23487506]; methylmercury chloride [PMID 23179753, 26272509, 28001369]; nefazodone [PMID 33819548]; ozone [PMID 32699268]; p-chloromercuribenzoic acid [PMID 26272509, 27188386]; panobinostat [PMID 26272509, 27188386]; paracetamol [PMID 17585979, 21420995, 29067470, 33819548]; pentanal [PMID 26079696]; phenobarbital [PMID 19159669]; phenylmercury acetate [PMID 26272509, 27188386]; potassium chromate [PMID 22714537]; progesterone [PMID 20660070].
TFPI is affected by propanal [PMID 26079696]; quercetin [PMID 21632981]; raloxifene hydrochloride [PMID 17029634, 26865669]; silicon dioxide [PMID 25895662]; tamoxifen [PMID 17029634]; temozolomide [PMID 31758290]; testosterone [PMID 20442653]; trichostatin A [PMID 24935251, 26272509, 27188386]; valproic acid [PMID 23179753, 24383497, 24935251, 26272509, 27188386, 28001369]; volatile organic compound [PMID 32699268]; vorinostat [PMID 26272509, 27188386]; zoledronic acid [PMID 24714768].